HPS5 (Hermansky-Pudlak syndrome 5)
Signalling relations curated in SPIKE. Organism: Homo sapiens.

- Upstream: ATM regulates (effect not stated) HPS5 by phosphorylation [Matsuoka 2007, PMID 17525332]